TAS2R14 (taste receptor, type 2, member 14)
Signalling relations curated in SPIKE. Organism: Homo sapiens.

Member of: TASTE2 (family)